# Atransferrinemia
KEGG disease H01145
Also called: Congenital hypotransferrinemia
Category: Cardiovascular disease

Atransferrinemia is a rare autosomal recessive disorder characterized by iron overload and hypochromic anemia. A few cases of human atransferrinemia with mutations in the transferrin gene have been reported.

Genes
- TF (transferrin)

Pathways
- Mineral absorption (hsa04978)
- Ferroptosis (hsa04216)

Networks
- Ferroptosis (nt06525)

Classification
- Human diseases in ICD-11 classification > 03 Diseases of the blood or blood-forming organs > Anaemias or other erythrocyte disorders > Nutritional or metabolic anaemias > 3A00  Iron deficiency anaemia
- Pathway-based classification of diseases > Cellular processes > nt06525  Ferroptosis

Cross-references
- ICD-11: 3A00.Y
- MeSH: C538259
- OMIM: 209300

References
- Beutler E et al. Molecular characterization of a case of atransferrinemia. Blood 96:4071-4 (2000)
- Aslan D et al. A new case of human atransferrinemia with a previously undescribed mutation in the transferrin gene. Acta Haematol 118:244-7 (2007) PMID:18097132 [TF]
